Cytokines and inflammatory response
Bos taurus pathway, WikiPathways WP997
This pathway was inferred from Homo sapiens pathway WP530 with a 89.0% conversion rate.
Classified as: inflammatory response pathway

Inflammation is a protective response to infection by the immune system that requires communication between different classes of immune cells to coordinate their actions. Acute inflammation is an important part of the immune response, but chronic inappropriate inflammation can lead to destruction of tissues in autoimmune disorders and perhaps neurodegenerative or cardiovascular disease. Secreted cytokine proteins provide signals between immune cells to coordinate the inflammatory response.
Sources: [http://www.biocarta.com/pathfiles/h_inflamPathway.asp BioCarta].

Converted to human by GenMAPP.org

Steps of the pathway:
- (TRA, TRB) acts on the receptor TCR
- (HLA-DRB1 (BOLA-DRB2), BOLA-DRA) acts on antigen
- Eos leads to Eos
- Tc leads to Tc
- Th leads to Th
- B Cell leads to B Cell
- B Cell leads to Plasma Cell
- Plasma Cell leads to antibodies
- T-helper inhibits IL2
- T-helper leads to Eos
- T-helper leads to Tc
- T-helper leads to Th
- T-helper leads to Lymphocyte Activated Killer Cells (LAK)
- T-helper leads to B Cell
- T-helper leads to B Cell + Plasma Cell
- T-helper leads to NK cell
- T-helper leads to Mast Cell
- T-helper leads to Hematopoietic Stem Cell
- T-helper leads to Macrophage
- Hematopoietic Stem Cell leads to Hematopoiesis
- Macrophage leads to T-helper
- Macrophage leads to Neutrophil
- Macrophage leads to Hematopoietic Stem Cell
- Macrophage leads to Hypothalamus (fever)
- Macrophage leads to Endothelial Cells
- Macrophage leads to Fibroblasts
- T-helper leads to T-helper
- Endothelial Cells leads to [Inflammatory Response]
- Fibroblasts leads to [Inflammatory Response]

Also drawn, without a connecting line: (IL1A, IL1B, IL6, IL10, GRO1, IL12B, IL15, IFN1@, TNF); (GRO1, TNF); (TGFB1, PDGFA); (IL1B, IL1A, TNF); (TNF, CSF1, CSF2, CSF3); (IL1A, IL1B, IL6, IL11, IL12B); (IL3, IL4, IL10, IL13, IFNG, TNF, IFN1@); (IL2, IL12B, IL15); (IL2, IFNG, IL15); (IL3, IL6, IL7, CSF2); (IL3, IL4, IL10); (IL10, IL4); (IL3, IL5); (TGFB1, IL2, IL4, IL5, IL13, IFNG); TGFB1; IL2; IL4; IL6; CD4; IL1B; IL1A; TNF

Gene products (24): GRO1, TNF, IL1B, IL1A, IL6, TGFB1, IL11, IL12B, CSF1, CSF2, CSF3, CD4, IL10, IL15, IL3, IL7, IL4, IL13, IFNG, IL2, IL5, PDGFA, BOLA-DRB2, BOLA-DRA

Linked pathways: Inflammatory Response
Diagram labels: Clonal expansion of T cells; MHC II
References:
- Kataoka T (2009) Chemical biology of inflammatory cytokine signaling. J Antibiot (Tokyo). PMID 19834513